MNXR184125: protein-N(pi)-phosphohistidine--D-fructose phosphotransferase

Reaction: 3 H(+) (MNXM1) [side 1] + beta-D-fructopyranose (MNXM43814) [side 2] + N(pros)-phospho-L-histidine residue (MNXM726468) [side 1] = beta-D-fructopyranose 1-phosphate (MNXM43815) [side 1] + Protein-Histidines (MNXM680853) [side 1]
Mass and charge balanced. Transport between compartments.
Compounds:
- H(+) (MNXM1; mnx:PROTON), H, charge 1, SMILES [H+]
- beta-D-fructopyranose (MNXM43814; chebi:41005), C6H12O6, charge 0, SMILES OC[C@@]1(O)OC[C@@H](O)[C@@H](O)[C@@H]1O
- N(pros)-phospho-L-histidine residue (MNXM726468; chebi:64837), C6H6N3O4P*2, charge -2, SMILES [*]N[C@@H](CC1=CN=CN1P(=O)([O-])[O-])C([*])=O
- beta-D-fructopyranose 1-phosphate (MNXM43815; chebi:42320), C6H13O9P, charge 0, SMILES O=P(O)(O)OC[C@@]1(O)OC[C@@H](O)[C@@H](O)[C@@H]1O
- Protein-Histidines (MNXM680853; seedM:cpd27934), C6H8N3O*2, charge 1, SMILES [*][NH2+][C@@H](CC1=CNC=N1)C([*])=O
EC numbers: 2.7.1.202 (protein-N(pi)-phosphohistidine--D-fructose phosphotransferase)

The same reaction in each source database:
- ModelSEED rxn41573: beta-D-fructopyranose [outside] + PTSH-PHOSPHORYLATED [inside] = Protein-Histidines [inside] + beta-D-fructopyranose 1-phosphate [inside]
